TADA3 (transcriptional adaptor 3)
Homo sapiens, CollecTRI2

Regulator class: transcription cofactor
Content: signed links from curated resources and from text mining of abstracts (ExTRI2); counts in brackets are statements of an increase or a decrease

Activated targets (14):
- CTSD (cathepsin D): ExTRI2; PMID 15496419
- CDH2 (cadherin 2): ExTRI2; PMID 37005955
- PGR (progesterone receptor): ExTRI2; PMID 15496419
- SNAI1 (snail family transcriptional repressor 1): ExTRI2; PMID 37005955
- PACS2 (phosphofurin acidic cluster sorting protein 2): ExTRI2; PMID 24464226, 29670108
- MYC (MYC proto-oncogene, bHLH transcription factor): ExTRI2; PMID 18059173, 27852327
- SNAI2 (snail family transcriptional repressor 2): ExTRI2; PMID 37005955
- CRABP2 (cellular retinoic acid binding protein 2): ExTRI2; PMID 12235159
- CDKN1A (cyclin dependent kinase inhibitor 1A): ExTRI2 (3 up, 0 down); PMID 12235159, 17452980
- ADA (adenosine deaminase): ExTRI2; PMID 12761888
- TFF1 (trefoil factor 1): ExTRI2 (3 up, 0 down); PMID 15496419
- VIM (vimentin): ExTRI2; PMID 37005955
- TP53 (tumor protein p53): ExTRI2 (3 up, 0 down); PMID 17272277, 11707411
- RARA (retinoic acid receptor alpha): ExTRI2; PMID 20413580

Repressed targets (1):
- CDH1 (cadherin 1): ExTRI2; PMID 37005955

Targets with no sign in the literature, given a positive sign by the database's default rules (2):
- PACS1 (phosphofurin acidic cluster sorting protein 1): ExTRI2; PMID 28060382, 29670108
- TAS2R64P (taste 2 receptor member 64, pseudogene): ExTRI2; PMID 18089809
